succinate(in) + 2 H(+)(in) = succinate(out) + 2 H(+)(out)
Rhea reaction RHEA:29303

Left side:
- succinate [succinate(2−)] (inside): CHEBI:30031; formula C4H4O4, charge -2; SMILES O=C([O-])CCC(=O)[O-]
- 2 x H(+) [hydron] (inside): CHEBI:15378; formula H, charge 1; SMILES [H+]
Right side:
- succinate [succinate(2−)] (outside): CHEBI:30031; formula C4H4O4, charge -2; SMILES O=C([O-])CCC(=O)[O-]
- 2 x H(+) [hydron] (outside): CHEBI:15378; formula H, charge 1; SMILES [H+]
Reaction SMILES (left to right): O=C([O-])CCC(=O)[O-].[H+].[H+]>>O=C([O-])CCC(=O)[O-].[H+].[H+]
Status: approved, transport across a membrane, chemically balanced.
Gene Ontology function: GO:0097434 succinate:proton symporter activity
Cross-references: EcoCyc TRANS-RXN-121; MetaCyc TRANS-RXN-121

Enzymes curated in Swiss-Prot (7 proteins, 7 organisms):
- Homo sapiens (Human): SLC16A1, Monocarboxylate transporter 1 (P53985; physiological direction left-to-right; experimental; PMID:32946811)
- Mus musculus (Mouse): Slc16a1, Monocarboxylate transporter 1 (P53986; physiological direction left-to-right; experimental; PMID:32946811)
- Bos taurus (Bovine): SLC16A1, Monocarboxylate transporter 1 (Q3MHW6; physiological direction left-to-right; by similarity)
- Cricetulus longicaudatus (Long-tailed dwarf hamster): SLC16A1, Monocarboxylate transporter 1 (Q03064; physiological direction left-to-right; by similarity)
- Escherichia coli (strain K12): dauA, C4-dicarboxylic acid transporter DauA (P0AFR2; curator inference; PMID:23278959)
- Escherichia coli O157:H7: dauA, C4-dicarboxylic acid transporter DauA (P0AFR3; by similarity)
- Meriones unguiculatus (Mongolian jird) (Gerbillus unguiculatus): SLC16A1, Monocarboxylate transporter 1 (O35439; physiological direction left-to-right; by similarity)

Literature: PMID:32946811, PMID:23278959
